sulfoquinovose isomerase
KEGG ortholog K28652
Symbol: sqvD
EC: 5.3.1.31

[Reactions catalysed]
6-Sulfo-beta-D-quinovose <=> 6-Deoxy-6-sulfo-D-fructose (R10765)

[Pathways]
Sulfoquinovose metabolism (map00566)
Metabolic pathways (map01100)

[Modules]
Sulfoquinovose degradation, beta-sulfoquinovose => isethionate (M01052)

[Functional classification]
Enzymes > 5. Isomerases > 5.3  Intramolecular oxidoreductases > 5.3.1  Interconverting aldoses and ketoses, and related compounds > 5.3.1.31  sulfoquinovose isomerase

[Cross-references]
COG: COG2407
GO: 0061593

[References]
Liu J et al. Mechanistically diverse pathways for sulfoquinovose degradation in bacteria. ACS Catal 11:14740-14750 (2021) doi:10.1021/acscatal.1c04321
Liu Y et al. A transaldolase-dependent sulfoglycolysis pathway in Bacillus megaterium DSM 1804. Biochem Biophys Res Commun 533:1109-1114 (2020) doi:10.1016/j.bbrc.2020.09.124
